BBOX1 (gamma-butyrobetaine hydroxylase 1)
Homo sapiens, PhosphoSitePlus regulatory sites

Protein type: Amino Acid Metabolism - lysine degradation; EC 1.14.11.1; Oxidoreductase
UniProt: O75936

Modified sites with a known effect (1):
- K240 ubiquitylation: DGFNVCQkLKKNNPQ | domain TauD | function: protein degradation | process: carcinogenesis, induced | note: promotes CRIP1-induced cancer stem-like properties in HCC | PMID 35775648
